COL14A1: innate immunity interactions
Curated in InnateDB. Organism: Homo sapiens.

- APP physically associates with COL14A1 (physical association). protein array, PMID 21832049